Kinetic measurements of one enzymatic reaction (part 2 of 2)
Marinomonas mediterranea: laccase (EC 1.10.3.2), ppoA (Q9KJB8). Source: Comparison of different microbial laccases as tools for industrial uses (PMID 26844639).
  - forward direction; rate law Michaelis-Menten; pH 5, 25 °C; Vmax/Km(2,6-Dimethoxyphenol) 0.155 ± 0.003333 l g^-1 s^-1, Km(2,6-Dimethoxyphenol) 0.000172 ± 3e-05 M, Vmax 2.667e-05 ± 3.333e-06 mol s^-1 g^-1, concentration(2,6-Dimethoxyphenol) 2e-06 to 0.001 M
Marinomonas mediterranea: laccase (EC 1.10.3.2), ppoA (Q9KJB8). Source: Different recombinant forms of polyphenol oxidase A, a laccase from Marinomonas mediterranea (PMID 27050199).
  - forward direction; rate law Allosteric feedback inhibition; recombinant; pH 5, 25 °C; kcat 1.74 ± 0.21 s^-1, Km(2,6-Dimethoxyphenol) 0.000293 ± 7.6e-05 M, concentration(2,6-Dimethoxyphenol) 2e-06 to 0.001 M, kcat/Km(2,6-Dimethoxyphenol) 5900 ± 2200 M^-1 s^-1, Ki(2,6-Dimethoxyphenol) 0.0078 ± 0.0036 M, Vmax 2.233e-05 ± 2.667e-06 mol s^-1 g^-1
  - forward direction; rate law Michaelis-Menten; recombinant; pH 5, 25 °C; kcat/Km(2,6-Dimethoxyphenol) 71 ± 10 M^-1 s^-1, Vmax 1.45e-06 ± 1.333e-07 mol s^-1 g^-1, Km(2,6-Dimethoxyphenol) 0.001413 ± 5.6e-05 M, kcat 0.1 ± 0.01 s^-1, concentration(2,6-Dimethoxyphenol) 2e-06 to 0.001 M
  - forward direction; rate law Michaelis-Menten; recombinant; pH 5, 25 °C; Km(2,6-Dimethoxyphenol) 0.003295 ± 0.0004 M, kcat/Km(2,6-Dimethoxyphenol) 63 ± 35 M^-1 s^-1, Vmax 2.833e-06 ± 1.333e-06 mol s^-1 g^-1, kcat 0.21 ± 0.09 s^-1, concentration(2,6-Dimethoxyphenol) 2e-06 to 0.001 M
  - forward direction; rate law Allosteric feedback inhibition; pH 5, 25 °C; kcat/Km(2,6-Dimethoxyphenol) 1.15e+04 ± 100 M^-1 s^-1, kcat 1.98 ± 0.13 s^-1, Ki(2,6-Dimethoxyphenol) 0.0085 ± 0.0019 M, concentration(2,6-Dimethoxyphenol) 2e-06 to 0.001 M, Km(2,6-Dimethoxyphenol) 0.000172 ± 3e-06 M
  - forward direction; rate law Allosteric feedback inhibition; recombinant; pH 5, 25 °C; kcat 0.92 ± 0.08 s^-1, Ki(2,6-Dimethoxyphenol) 0.0293 ± 0.0185 M, concentration(2,6-Dimethoxyphenol) 2e-06 to 0.001 M, Km(2,6-Dimethoxyphenol) 0.000208 ± 5.3e-05 M, kcat/Km(2,6-Dimethoxyphenol) 4400 ± 1500 M^-1 s^-1
Meiothermus ruber: laccase (EC 1.10.3.2), Mrub_0304 (D3PLX1).
  - forward direction; cofactor Cu2+; rate law Michaelis-Menten; recombinant; pH 8, 40 °C; kcat/Km(2,6-Dimethoxyphenol) 6.3e+05 M^-1 s^-1, Km(2,6-Dimethoxyphenol) 3.01e-06 M, kcat 1.917 s^-1
Ochrobactrum sp.: laccase (EC 1.10.3.2), Oant_3828 (A6X5N0). Source: Structural and functional characterisation of multi-copper oxidase CueO from lignin-degrading bacterium Ochrobactrum sp. reveal its activity towards lignin model compounds and lignosulfonate (PMID 29575798).
  - forward direction; cofactor Cu2+; recombinant; pH 4; Vmax 1.5e-05 mol s^-1 g^-1, concentration(Cu2+) 0.0005 M, kcat/Km(2,6-Dimethoxyphenol) 2930 M^-1 s^-1, kcat 0.9 s^-1, Km(2,6-Dimethoxyphenol) 0.000307 M, concentration(unknown compound) 0.05 mg/ml
Ochrobactrum sp. 531: laccase (EC 1.10.3.2), E2GIP7.
  - forward direction; cofactor Cu2+; rate law Michaelis-Menten; recombinant; pH 8, 37 °C; kcat 7.94 ± 0.27 s^-1, concentration(2,6-Dimethoxyphenol) 5e-05 to 0.0002 M, concentration(Cu2+) 0.0002 M, kcat/Km(2,6-Dimethoxyphenol) 8.822e+04 M^-1 s^-1, Km(2,6-Dimethoxyphenol) 9e-05 ± 2e-06 M
Paenibacillus glucanolyticus: laccase (EC 1.10.3.2), A0A165SC98. Source: Purification and characterization of a recombinant laccase-like multi-copper oxidase from Paenibacillus glucanolyticus SLM1 (PMID 27451019).
  - forward direction; cofactor Cu2+; rate law Michaelis-Menten; recombinant; pH 7, 25 °C; Vmax 0.01107 ± 0.0003933 mol s^-1 g^-1, kcat/Km(2,6-Dimethoxyphenol) 8.85e+06 M^-1 s^-1, concentration(2,6-Dimethoxyphenol) 2e-06 to 0.005 M, kcat 1105 s^-1, Km(2,6-Dimethoxyphenol) 0.0001248 ± 1.35e-05 M, Vmax/Km(2,6-Dimethoxyphenol) 88.33 ± 28.33 l g^-1 s^-1
Pleurotus ostreatus: laccase (EC 1.10.3.2). Source: Comparison of different microbial laccases as tools for industrial uses (PMID 26844639).
  - forward direction; rate law Michaelis-Menten; pH 5, 25 °C; concentration(2,6-Dimethoxyphenol) 2e-06 to 0.001 M, Km(2,6-Dimethoxyphenol) 2.72e-05 ± 1.4e-06 M, Vmax 4.833e-05 ± 1.667e-06 mol s^-1 g^-1, Vmax/Km(2,6-Dimethoxyphenol) 1.833 ± 0.1667 l g^-1 s^-1
Pleurotus ostreatus: laccase (EC 1.10.3.2). Source: A novel white laccase from Pleurotus ostreatus (PMID 9395457).
  - forward direction; cofactor Cu2+; pH 6.5, 25 °C; concentration(2,6-Dimethoxyphenol) 0 to 0.001 M, Km(2,6-Dimethoxyphenol) 0.00074 ± 9e-05 M
Pleurotus ostreatus: laccase (EC 1.10.3.2), poxA1b (O60199). Source: A novel white laccase from Pleurotus ostreatus (PMID 9395457).
  - forward direction; cofactor Iron, Cu2+, Zn2+; pH 5, 25 °C; Km(2,6-Dimethoxyphenol) 0.0021 ± 0.0003 M, kcat/Km(2,6-Dimethoxyphenol) 2000 M^-1 s^-1, kcat 4.167 ± 0.6667 s^-1
Pleurotus ostreatus: laccase (EC 1.10.3.2), POX2 (Q12739). Source: A novel white laccase from Pleurotus ostreatus (PMID 9395457).
  - forward direction; cofactor Cu2+; pH 5, 25 °C; kcat/Km(2,6-Dimethoxyphenol) 7167 M^-1 s^-1, concentration(2,6-Dimethoxyphenol) 0 to 0.001 M, Km(2,6-Dimethoxyphenol) 0.00023 ± 2e-05 M, kcat 1.667 ± 0.1667 s^-1
Pseudomonas fluorescens: laccase (EC 1.10.3.2), copA (Q4KCN4). Source: Characterization of multicopper oxidase CopA from Pseudomonas putida KT2440 and Pseudomonas fluorescens Pf-5: Involvement in bacterial lignin oxidation (PMID 30347180).
  - forward direction; cofactor Cu2+; recombinant; pH 4, 20 °C; concentration(Cu2+) 0.0005 M, kcat/Km(2,6-Dimethoxyphenol) 1700 ± 20 M^-1 s^-1, concentration(unknown compound) 0.05 mg/ml, Km(2,6-Dimethoxyphenol) 0.000822 M, Vmax 2.333e-05 mol s^-1 g^-1, kcat 1.42 s^-1
Pseudomonas putida: laccase (EC 1.10.3.2), copA-II (Q88C03). Source: Characterization of multicopper oxidase CopA from Pseudomonas putida KT2440 and Pseudomonas fluorescens Pf-5: Involvement in bacterial lignin oxidation (PMID 30347180).
  - forward direction; cofactor Cu2+; recombinant; pH 4, 20 °C; kcat 3.97 s^-1, concentration(unknown compound) 0.05 mg/ml, Vmax 5.667e-05 mol s^-1 g^-1, concentration(Cu2+) 0.0005 M, kcat/Km(2,6-Dimethoxyphenol) 2700 ± 100 M^-1 s^-1, Km(2,6-Dimethoxyphenol) 0.001459 M
Pseudomonas sp.: laccase (EC 1.10.3.2), A0A0K1P839. Source: Gene cloning, identification, and characterization of the multicopper oxidase CumA from Pseudomonas sp. 593 (PMID 27098101).
  - forward direction; cofactor Cu2+; rate law Michaelis-Menten; recombinant; pH 5, 55 °C; concentration(Cu2+) 0.002 M, kcat/Km(2,6-Dimethoxyphenol) 128 M^-1 s^-1, Km(2,6-Dimethoxyphenol) 0.000438 ± 1.1e-05 M, kcat 0.056 ± 0.0002 s^-1, concentration(2,6-Dimethoxyphenol) 0.0001 to 0.0005 M
Rhizobium meliloti: laccase (EC 1.10.3.2), A0A0D4CYE3. Source: Purification and characterization of laccase from Sinorhizobium meliloti and analysis of the lacc gene (PMID 27392777).
  - forward direction; pH 5.5, 30 °C; Km(2,6-Dimethoxyphenol) 0.000342 ± 5.5e-05 M, kcat 48.7 ± 2.43 s^-1, concentration(2,6-Dimethoxyphenol) 5e-09 to 5e-06 M
Rhodobacter capsulatus: laccase (EC 1.10.3.2), O68054. Source: The multicopper oxidase CutO confers copper tolerance to Rhodobacter capsulatus (PMID 16487321).
  - forward direction; cofactor Cu2+; recombinant; pH 6.7, 25 °C; concentration(2,6-Dimethoxyphenol) 0.0001 to 0.002 M, Km(2,6-Dimethoxyphenol) 0.00102 ± 0.00011 M, concentration(Cu2+) 0.001 M, concentration(unknown compound) 1e-06 M
Rhodococcus erythropolis: laccase (EC 1.10.3.2), L7P6C5. Source: A new multicopper oxidase from Gram- positive bacterium Rhodococcus erythropolis with activity modulating methionine rich tail (PMID 23485678).
  - forward direction; cofactor Cu2+; rate law Michaelis-Menten; recombinant; pH 5.5, 30 °C; kcat/Km(2,6-Dimethoxyphenol) 7.333 ± 2.667 M^-1 s^-1, Km(2,6-Dimethoxyphenol) 0.00034 ± 9e-05 M, concentration(2,6-Dimethoxyphenol) 2.5e-05 to 0.05 M, kcat 0.0025 ± 0.0003333 s^-1
  - forward direction; cofactor Cu2+
Streptomyces anulatus: laccase (EC 1.10.3.2).
  - forward direction; recombinant; pH 9, 30 °C; Km(2,6-Dimethoxyphenol) 0.00175 ± 0.00012 M, kcat 1.42 ± 0.075 s^-1, kcat/Km(2,6-Dimethoxyphenol) 810 M^-1 s^-1
Streptomyces californicus: laccase (EC 1.10.3.2), A0A6G2W9K1, A0A1G6NPX3, A0A6G2W9K1, A0A1G6NPX3. Source: Transformation of low molecular compounds and soil humic acid by two domain laccase of Streptomyces puniceus in the presence of ferulic and caffeic acids (PMID 32946485).
  - forward direction; rate law Michaelis-Menten; recombinant; pH 8.5, 30 °C; kcat/Km(2,6-Dimethoxyphenol) 2950 M^-1 s^-1, kcat 3.4 ± 0.064 s^-1, Km(2,6-Dimethoxyphenol) 0.00115 ± 0.0001 M
Streptomyces coelicolor: laccase (EC 1.10.3.2), SCO6712 (Q9XAL8). Source: Optimization of a small laccase by active-site redesign (PMID 23775916).
  - forward direction; cofactor Cu2+; recombinant; pH 8, 30 °C; kcat/Km(2,6-Dimethoxyphenol) 305 M^-1 s^-1, kcat 0.87 s^-1, Km(2,6-Dimethoxyphenol) 0.00285 M, concentration(2,6-Dimethoxyphenol) 6e-05 to 0.0075 M
  - forward direction; cofactor Cu2+
Streptomyces coelicolor: laccase (EC 1.10.3.2), SCO6712 (Q9XAL8). Source: Biochemical studies of the multicopper oxidase (small laccase) from Streptomyces coelicolor using bioactive phytochemicals and site- directed mutagenesis (PMID 23815400).
  - forward direction; cofactor Cu2+
  - forward direction; cofactor Cu2+; rate law Michaelis-Menten; recombinant; pH 8, 60 °C; Km(2,6-Dimethoxyphenol) 0.0011 ± 0.0002 M, kcat 4 ± 0.2 s^-1, kcat/Km(2,6-Dimethoxyphenol) 3500 ± 600 M^-1 s^-1, concentration(unknown compound) 0.006 mg/ml, concentration(2,6-Dimethoxyphenol) 0.0001 to 0.01 M
Streptomyces coelicolor: laccase (EC 1.10.3.2), SCO6712 (Q9XAL8). Source: The effect of mutations near the T1 copper site on the biochemical characteristics of the small laccase from Streptomyces coelicolor A3(2) (PMID 25435502).
  - forward direction; cofactor Cu2+; rate law Michaelis-Menten; recombinant; pH 9.5, 22 °C; kcat 8.217 ± 1.025 s^-1, concentration(2,6-Dimethoxyphenol) 0.001 to 0.01 M, kcat/Km(2,6-Dimethoxyphenol) 1615 ± 388 M^-1 s^-1, Km(2,6-Dimethoxyphenol) 0.005088 ± 0.001342 M
  - forward direction; cofactor Cu2+
Streptomyces coelicolor: laccase (EC 1.10.3.2), SCO6712 (Q9XAL8). Source: Secretory expression of recombinant small laccase from Streptomyces coelicolor A3(2) in Pichia pastoris (PMID 29203348).
  - forward direction; recombinant; pH 8, 70 °C; Km(2,6-Dimethoxyphenol) 5.455e-05 M, concentration(2,6-Dimethoxyphenol) 5e-05 to 0.002 M, kcat 27.84 s^-1
Streptomyces cyaneus: laccase (EC 1.10.3.2), F6L7B5. Source: Heterologous expression of a Streptomyces cyaneus laccase for biomass modification applications (PMID 28439850).
  - forward direction; cofactor Cu2+; recombinant; pH 5.5, 30 °C; concentration(unknown compound) 4e-07 M, Km(2,6-Dimethoxyphenol) 0.0002016 ± 3.48e-05 M, kcat 0.955 ± 0.135 s^-1, concentration(2,6-Dimethoxyphenol) 5e-06 to 9.5e-05 M, Vmax 8.834e-11 ± 1.167e-11 katal, specific enz. activity 9e-06 ± 3.333e-07 katal g^-1
Streptomyces griseoflavus: laccase (EC 1.10.3.2), A0A0M4FJ81. Source: Investigations of Accessibility of T2/T3 Copper Center of Two-Domain Laccase from Streptomyces griseoflavus Ac-993 (PMID 31261802).
  - forward direction; cofactor Cu2+; rate law Michaelis-Menten; recombinant; pH 9, 30 °C; Km(2,6-Dimethoxyphenol) 0.0052 ± 0.00011 M, concentration(Cu2+) 0.001 M, kcat/Km(2,6-Dimethoxyphenol) 150 M^-1 s^-1, concentration(unknown compound) 0.0007 to 0.005 mg/ml, kcat 0.8 ± 0.09 s^-1
  - forward direction; cofactor Cu2+
Streptomyces griseorubens: laccase (EC 1.10.3.2). Source: Expression and Characterization of a Recombinant Laccase with Alkalistable and Thermostable Properties from Streptomyces griseorubens JSD-1 (PMID 25820450).
  - forward direction; cofactor Cu2+; rate law Michaelis-Menten; recombinant; pH 9, 22 °C; kcat 0.3367 s^-1, concentration(2,6-Dimethoxyphenol) 0 to 0.006 M, kcat/Km(2,6-Dimethoxyphenol) 391 M^-1 s^-1, concentration(unknown compound) 0.004 M
Streptomyces ipomoeae: laccase (EC 1.10.3.2), silA (A3QVH2). Source: Detoxification of azo dyes by a novel pH-versatile, salt-resistant laccase from Streptomyces ipomoea (PMID 19440979).
  - forward direction; rate law Michaelis-Menten; recombinant; pH 8, 22 °C; kcat/Km(2,6-Dimethoxyphenol) 980 M^-1 s^-1, Vmax 5.317e-05 katal g^-1, concentration(2,6-Dimethoxyphenol) 0 to 0.05 M, Km(2,6-Dimethoxyphenol) 0.00427 M, kcat 4.2 s^-1
Streptomyces sviceus: laccase (EC 1.10.3.2), SSEG_02446 (B5HSR1). Source: Characterization of the alkaline laccase Ssl1 from Streptomyces sviceus with unusual properties discovered by genome mining (PMID 23285009).
  - forward direction; cofactor Cu2+; rate law Michaelis-Menten; recombinant; pH 9, 22 °C; Km(2,6-Dimethoxyphenol) 0.00089 M, kcat 0.3217 s^-1, concentration(unknown compound) 3.5e-06 M, kcat/Km(2,6-Dimethoxyphenol) 361 M^-1 s^-1, concentration(2,6-Dimethoxyphenol) 0 to 0.006 M
Streptomyces sviceus: laccase (EC 1.10.3.2), SSEG_02446 (B5HSR1). Source: Structural and redox properties of the small laccase Ssl1 from Streptomyces sviceus (PMID 24548692).
  - forward direction; cofactor Cu2+
  values for mutant del C-terminal residues 312-328, N-terminal His6-tag, pH 9.0, 22.0 °C: Km(2,6-Dimethoxyphenol) 0.00095 M, kcat(2,6-Dimethoxyphenol) 0.08 s^-1
  values for mutant M195L, N-terminal His6-tag, pH 9.0, 22.0 °C: Km(2,6-Dimethoxyphenol) 0.00127 M, kcat(2,6-Dimethoxyphenol) 0.07 s^-1
  values for mutant M220L, N-terminal His6-tag, pH 9.0, 22.0 °C: Km(2,6-Dimethoxyphenol) 0.00074 M, kcat(2,6-Dimethoxyphenol) 0.03167 s^-1
  values for mutant M220L/T222L, N-terminal His6-tag, pH 9.0, 22.0 °C: Km(2,6-Dimethoxyphenol) 0.00085 M, kcat(2,6-Dimethoxyphenol) 0.06333 s^-1
  values for mutant M293L, N-terminal His6-tag, pH 9.0, 22.0 °C: Km(2,6-Dimethoxyphenol) 0.00123 M, kcat(2,6-Dimethoxyphenol) 0.05333 s^-1
  values for mutant M295L , N-terminal His6-tag, pH 9.0, 22.0 °C: Km(2,6-Dimethoxyphenol) 0.00071 M, kcat(2,6-Dimethoxyphenol) 0.02333 s^-1
Streptomyces viridochromogenes: laccase (EC 1.10.3.2), J9S5G3. Source: Structural and functional characterization of two-domain laccase from Streptomyces viridochromogenes (PMID 25778839).
  - forward direction; cofactor Cu2+; rate law Michaelis-Menten; recombinant; pH 8.5, 30 °C; kcat 1.9 ± 0.12 s^-1, kcat/Km(2,6-Dimethoxyphenol) 420 M^-1 s^-1, Km(2,6-Dimethoxyphenol) 0.0045 ± 0.0003 M
Thermobaculum terrenum: laccase (EC 1.10.3.2), Tter_0532 (D1CEU4).
  - forward direction; cofactor Cu2+; rate law Michaelis-Menten; recombinant; pH 8.5, 70 °C; kcat/Km(2,6-Dimethoxyphenol) 13 ± 1 M^-1 s^-1, kcat 0.175 ± 0.004 s^-1, Km(2,6-Dimethoxyphenol) 0.014 ± 0.0006 M, concentration(2,6-Dimethoxyphenol) 0 to 0.025 M
Thermobifida fusca: laccase (EC 1.10.3.2), Q47QW5. Source: A 24.7-kDa copper- containing oxidase, secreted by Thermobifida fusca, significantly increasing the xylanase/cellulase-catalyzed hydrolysis of sugarcane bagasse (PMID 23377789).
  - forward direction; cofactor Cu2+
  values for mutant R49K, N-terminal His-tag, pH 8.0, 50.0 °C: Km(2,6-Dimethoxyphenol) 0.001 M, kcat(2,6-Dimethoxyphenol) 5 s^-1
Thermothelomyces thermophilus: laccase (EC 1.10.3.2). Source: Comparison of different microbial laccases as tools for industrial uses (PMID 26844639).
  - forward direction; rate law Michaelis-Menten; recombinant; pH 5, 25 °C; Km(2,6-Dimethoxyphenol) 6e-06 ± 1.1e-06 M, Vmax 3.667e-05 ± 1e-06 mol s^-1 g^-1, Vmax/Km(2,6-Dimethoxyphenol) 6.667 ± 0.6667 l g^-1 s^-1, concentration(2,6-Dimethoxyphenol) 2e-06 to 0.001 M
Thermus sp.: laccase (EC 1.10.3.2), A0A0B0SEJ6. Source: A thermostable laccase from Thermus sp. 2.9 and its potential for delignification of Eucalyptus biomass (PMID 30756202).
  - forward direction; cofactor Cu2+; rate law Michaelis-Menten; recombinant; pH 6, 60 °C; kcat 11.6 ± 0.3 s^-1, kcat/Km(2,6-Dimethoxyphenol) 9.7e+04 ± 3000 M^-1 s^-1, concentration(Cu2+) 0.001 M, concentration(2,6-Dimethoxyphenol) 2e-07 to 0.0015 M, Km(2,6-Dimethoxyphenol) 0.000119 ± 6e-06 M
Thermus thermophilus: laccase (EC 1.10.3.2), D2KMW3. Source: Expression, refolding, and characterization of a small laccase from Thermus thermophilus HJ6 (PMID 26073095).
  - forward direction; cofactor Cu2+; rate law Michaelis-Menten; recombinant; pH 4.5, 75 °C; Km(2,6-Dimethoxyphenol) 0.00011 M, kcat/Km(2,6-Dimethoxyphenol) 2.663e+04 M^-1 s^-1, kcat 2.93 s^-1
Thermus thermophilus: laccase (EC 1.10.3.2), F6DF14. Source: Overexpression of a novel thermostable and chloride-tolerant laccase from Thermus thermophilus SG0.5JP17-16 in Pichia pastoris and its application in synthetic dye decolorization (PMID 25790466).
  - forward direction; cofactor Cu2+; rate law Michaelis-Menten; recombinant; pH 8, 90 °C; concentration(Cu2+) 1e-05 M, kcat 0.13 ± 0.012 s^-1, kcat/Km(2,6-Dimethoxyphenol) 1000 ± 30 M^-1 s^-1, Km(2,6-Dimethoxyphenol) 0.0001521 ± 1.38e-05 M, concentration(2,6-Dimethoxyphenol) 6.25e-05 to 0.004 M
Thielavia sp.: laccase (EC 1.10.3.2). Source: Comparison of different microbial laccases as tools for industrial uses (PMID 26844639).
  - forward direction; rate law Michaelis-Menten; pH 5, 25 °C; Vmax/Km(2,6-Dimethoxyphenol) 2.5 ± 1.333 l g^-1 s^-1, Km(2,6-Dimethoxyphenol) 2e-05 ± 1.1e-06 M, Vmax 5e-05 ± 5e-07 mol s^-1 g^-1, concentration(2,6-Dimethoxyphenol) 2e-06 to 0.001 M
Thioalkalivibrio sp.: laccase (EC 1.10.3.2). Source: Characterization of a novel high-pH-tolerant laccase-like multicopper oxidase and its sequence diversity in Thioalkalivibrio sp (PMID 26227413).
  - forward direction; rate law Michaelis-Menten; recombinant; pH 8, 22 °C; concentration(2,6-Dimethoxyphenol) 1e-05 to 0.04 M, Vmax 0.0001667 ± 0.0001667 mol/s, kcat 0.015 ± 0.002 s^-1, Km(2,6-Dimethoxyphenol) 0.004 ± 0.0018 M, kcat/Km(2,6-Dimethoxyphenol) 3.75 M^-1 s^-1
Trametes hirsuta: laccase (EC 1.10.3.2). Source: Purification and characterization of a thermostable laccase with unique oxidative characteristics from Trametes hirsuta (PMID 19221878).
  - forward direction; pH 4.8, 25 °C; concentration(2,6-Dimethoxyphenol) 0 to 0.01 M, kcat/Km(2,6-Dimethoxyphenol) 2.5e+05 M^-1 s^-1, Km(2,6-Dimethoxyphenol) 0.0002 M, kcat 50 s^-1
Trametes sp.: laccase (EC 1.10.3.2). Source: Purification and biochemical characterization of a new alkali-stable laccase from Trametes sp. isolated in Tunisia: role of the enzyme in olive mill waste water treatment (PMID 23712478).
  - forward direction; cofactor Cu2+; rate law Michaelis-Menten; pH 4, 22 °C; concentration(2,6-Dimethoxyphenol) 3.9e-05 to 0.005 M, kcat 6e+06 s^-1, kcat/Km(2,6-Dimethoxyphenol) 2.4e+10 M^-1 s^-1, Km(2,6-Dimethoxyphenol) 0.00025 M
Trametes sp.: laccase (EC 1.10.3.2). Source: Comparison of different microbial laccases as tools for industrial uses (PMID 26844639).
  - forward direction; rate law Michaelis-Menten; pH 5, 25 °C; Km(2,6-Dimethoxyphenol) 1.45e-05 ± 2.6e-06 M, Vmax/Km(2,6-Dimethoxyphenol) 0.035 ± 0.006667 l g^-1 s^-1, concentration(2,6-Dimethoxyphenol) 2e-06 to 0.001 M, Vmax 5e-07 ± 1.667e-08 mol s^-1 g^-1
Trametes versicolor: laccase (EC 1.10.3.2). Source: Comparison of different microbial laccases as tools for industrial uses (PMID 26844639).
  - forward direction; rate law Michaelis-Menten; pH 5, 25 °C; concentration(2,6-Dimethoxyphenol) 2e-06 to 0.001 M, Vmax 0.0001433 ± 3.333e-06 mol s^-1 g^-1, Km(2,6-Dimethoxyphenol) 1.62e-05 ± 1.7e-06 M, Vmax/Km(2,6-Dimethoxyphenol) 8.833 ± 1.167 l g^-1 s^-1
  - forward direction; rate law Michaelis-Menten; pH 5, 25 °C; Km(2,6-Dimethoxyphenol) 8.5e-06 ± 1.1e-06 M, concentration(2,6-Dimethoxyphenol) 2e-06 to 0.001 M, Vmax/Km(2,6-Dimethoxyphenol) 2.333 ± 0.3333 l g^-1 s^-1, Vmax 2e-05 ± 5e-07 mol s^-1 g^-1
basidiomycete PM1: laccase (EC 1.10.3.2), Q12571. Source: Comparison of different microbial laccases as tools for industrial uses (PMID 26844639).
  - forward direction; cofactor Cu2+; rate law Michaelis-Menten; recombinant; pH 5, 25 °C; Km(2,6-Dimethoxyphenol) 4.8e-05 ± 6e-06 M, concentration(2,6-Dimethoxyphenol) 2e-06 to 0.001 M, Vmax/Km(2,6-Dimethoxyphenol) 0.25 ± 0.03333 l g^-1 s^-1, Vmax 1.267e-05 ± 3.333e-07 mol s^-1 g^-1
unknown prokaryotic organism: laccase (EC 1.10.3.2), A0A0H4CVT8. Source: Characterization of a Novel, Cold-Adapted, and Thermostable Laccase-Like Enzyme With High Tolerance for Organic Solvents and Salt and Potent Dye Decolorization Ability, Derived From a Marine Metagenomic Library (PMID 30568647).
  - forward direction; cofactor Cu2+; rate law Michaelis-Menten; recombinant; pH 7, 60 °C; Km(2,6-Dimethoxyphenol) 0.000654 M, kcat/Km(2,6-Dimethoxyphenol) 1.4e+04 M^-1 s^-1, specific enz. activity 1.867e-05 mol s^-1 g^-1, kcat 9.43 s^-1
unknown prokaryotic organism: laccase (EC 1.10.3.2), C9E886. Source: Molecular cloning and characterization of a novel metagenome-derived multicopper oxidase with alkaline laccase activity and highly soluble expression (PMID 20358193).
  - forward direction; cofactor Cu2+; rate law Michaelis-Menten; recombinant; pH 7.5, 55 °C; concentration(Cu2+) 0.001 M, kcat/Km(2,6-Dimethoxyphenol) 2.8e+05 M^-1 s^-1, kcat 96.25 s^-1, Km(2,6-Dimethoxyphenol) 0.00034 M
unknown prokaryotic organism: laccase (EC 1.10.3.2), C9E886. Source: Improving the decolorization for textile dyes of a metagenome-derived alkaline laccase by directed evolution (PMID 21523474).
  - forward direction; cofactor Cu2+; rate law Michaelis-Menten; recombinant; 60 °C; kcat 96.31 ± 3 s^-1, specific enz. activity 0.0002122 ± 9.167e-06 mol s^-1 g^-1, Km(2,6-Dimethoxyphenol) 0.000342 ± 1.5e-05 M, kcat/Km(2,6-Dimethoxyphenol) 2.8e+05 M^-1 s^-1
  - forward direction; cofactor Cu2+
unknown prokaryotic organism: laccase (EC 1.10.3.2), G8IJH7. Source: A new marine bacterial laccase with chloride-enhancing, alkaline-dependent activity and dye decolorization ability (PMID 22377476).
  - forward direction; cofactor Cu2+; recombinant; pH 7.5, 45 °C; kcat 17.83 s^-1, Km(2,6-Dimethoxyphenol) 0.000216 M, kcat/Km(2,6-Dimethoxyphenol) 8.25e+04 M^-1 s^-1, concentration(Cu2+) 1e-05 M
unknown prokaryotic organism: laccase (EC 1.10.3.2), pgeF (Q1EIR0). Source: Novel polyphenol oxidase mined from a metagenome expression library of bovine rumen: biochemical properties, structural analysis, and phylogenetic relationships (PMID 16740638).
  - forward direction; rate law Michaelis-Menten; recombinant; pH 4.5, 40 °C; Km(2,6-Dimethoxyphenol) 4.5e-07 M, concentration(2,6-Dimethoxyphenol) 0 to 0.001 M, kcat 1174 s^-1, kcat/Km(2,6-Dimethoxyphenol) 2.611e+09 M^-1 s^-1, concentration(unknown compound) 1.4e-08 M

Reaction: O2 + 2,6-Dimethoxyphenol <-> 2 H2O + Oxidized donor (SABIO-RK)